MNXR159570: 3-oxoacyl-[acyl-carrier-protein] synthase (n-C16:0)

Reaction: 3-oxohexadecanoyl-acp + CO2 + acyl carrier protein = myristoyl-[acyl-carrier protein] + carboxyacetyl-[acyl-carrier protein]
Not balanced or not checked.

The same reaction in each source database:
- BiGG 3OAS160_2 (3-oxoacyl-[acyl-carrier-protein] synthase (n-C16:0)): Acyl carrier protein + CO2 CO2 + 3-oxohexadecanoyl-acp = H+ + Malonyl-[acyl-carrier protein] + Myristoyl-ACP (n-C14:0ACP)
- BiGG MCMAT7m (Tetradecanoyl-[acyl-carrier-protein]:malonyl-[acyl-carrier-protein] C-acyltransferase): Acyl carrier protein + CO2 CO2 + 3-oxohexadecanoyl-acp = H+ + Malonyl-[acyl-carrier protein] + Myristoyl-ACP (n-C14:0ACP)
